Type: chemical
Organism: Homo sapiens

Targets:
- [this chemical] down-regulates the activity of TOP1 by chemical inhibition. PMID 15170677
- [this chemical] down-regulates the activity of TOP1MT by chemical inhibition. PMID 15170677

Regulator: irinotecan
Identifier: CHEBI:80630